general secretion pathway protein E type II traffic warden ATPase (xcpR, PA3103)

Organism: Pseudomonas aeruginosa PAO1
Location: Cytoplasmic Membrane
General function: protein secretion by the type II secretion system, transport
Specific function: protein transporter activity, ATP binding

Gene Ontology:
Component: type II protein secretion system complex
Function: protein transporter activity; ATP binding
Process: protein secretion by the type II secretion system; transport